FIBCD1 (Homo sapiens): relations recorded in Comparative Toxicogenomics Database
This database curates links between chemicals and genes. Its gene-to-gene pairs are inferred by rule, often only because both genes are linked to the same chemical, so the cited papers may not show a direct effect.

FIBCD1 has its expression controlled by NOG [PMID 27188386]; TGFB1 [PMID 30165855].
FIBCD1 is affected by 17beta-estradiol [PMID 30165855]; 5-fluorouracil [PMID 34151400]; Aflatoxin B2 alpha [PMID 30157460]; N(alpha)-methyl-L-tryptophan [PMID 31054353]; Resveratrol [PMID 23557933]; aflatoxin B1 [PMID 30157460]; amiodarone [PMID 19774075]; atrazine [PMID 22378314]; benzo[a]pyrene [PMID 27901495]; bisphenol A [PMID 31601247]; diazinon [PMID 22964155]; dorsomorphin [PMID 27188386]; entinostat [PMID 26272509, 27188386]; ethylparaben [PMID 37690743]; kojic acid [PMID 16595896]; silicon dioxide [PMID 25895662]; testosterone [PMID 33359661]; tris(2-butoxyethyl) phosphate [PMID 29024780]; urethane [PMID 28818685]; valproic acid [PMID 25979313].